Cardiomyocyte metabolic maturation
Metabolic Maturation in hiPSC-Derived Cardiomyocytes: Emerging Strategies for Inducing the Adult Cardiac Phenotype. Daniela Malan, et al. Pharmaceuticals (Basel). 2025 Aug;18(8). PMC12389403, F1

Schematic representation of cardiomyocyte metabolic maturation. In immature cardiomyocytes, GLUT1 (yellow) is the major glucose transporter in the plasma membrane, and glycolysis is the main metabolic pathway. In adult cardiomyocytes, the oxidative phosphorylation of fatty acids is the primary energy source, and CD36 (light blue) mediates fatty acid uptake. The uptake of glucose in adult cardiomyocytes is mediated by the insulin-dependent transporter GLUT4 (purple). Image created with Canva.com
